Acetylcysteine Drug Metabolism Action Pathway (PW145663)

Organism: Homo sapiens
Category: Drug Action

Compounds and other labels in the diagram
Acetylcysteine